(5S)-3-[(2E,6R,8E,10E,12E)-2,6-dimethyltetradeca-2,8,10,12-tetraenoyl]-5-(hydroxymethyl)pyrrolidine-2,4-dione (cpd39394) in ModelSEED biochemistry

formula C21H29NO4, charge 0; SMILES C/C=C/C=C/C=C/C[C@H](C)CC/C=C(\C)C(=O)C1C(=O)N[C@@H](CO)C1=O; InChIKey GKJHXEKZDYRVIP-LPFJKDGWSA-N

ChEBI 169938

Formed in:
- ATP + 8 NADPH + 2 S-Adenosyl-L-methionine + Acetyl-CoA + L-Serine + 12 H+ + 7 Malonyl-CoA => 6 H2O + 8 NADP + 8 CoA + 7 CO2 + PPi + AMP + 2 S-Adenosyl-homocysteine + (5S)-3-[(2E,6R,8E,10E,12E)-2,6-dimethyltetradeca-2,8,10,12-tetraenoyl]-5-(hydroxymethyl)pyrrolidine-2,4-dione (rxn56289)
Consumed in:
- (5S)-3-[(2E,6R,8E,10E,12E)-2,6-dimethyltetradeca-2,8,10,12-tetraenoyl]-5-(hydroxymethyl)pyrrolidine-2,4-dione => H+ + trichosetin (rxn56290)